Curated chemical-gene interactions, Comparative Toxicogenomics Database
Organism: Cavia

Interactions in context:
- the compound inhibits the reaction [Capsaicin results in increased expression of FOS protein] (PMID 8719796)

Compound: Sumatriptan (MeSH D018170)
